stu-16 (WB:WBGene00006301)
GO-CAM causal activity model. Organism: Caenorhabditis elegans.

Annotated activities:
- WBGene00006301 acts causally upstream of or within mitotic cell cycle [PMID 9649522]
- WBGene00006301 acts causally upstream of or within vulval development [PMID 9649522]
- WBGene00006301 acts causally upstream of or within embryo development ending in birth or egg hatching [PMID 9649522]